SLPI (secretory leukocyte peptidase inhibitor)
Signalling relations curated in SPIKE. Organism: Homo sapiens.

- Interacts with: NFKBIB (Y2H) [PMID 14743216, 17145710]; PLSCR1 (IP) [PMID 16713569]; GRN (IP) [PMID 16713569]